PDE6B (phosphodiesterase 6B, cGMP-specific, rod, beta)
Signalling relations curated in SPIKE. Organism: Homo sapiens.

Member of: PDE6 (complex)